SLURP1 (Homo sapiens): relations recorded in Comparative Toxicogenomics Database
This database curates links between chemicals and genes. Its gene-to-gene pairs are inferred by rule, often only because both genes are linked to the same chemical, so the cited papers may not show a direct effect.

SLURP1 changes the state of CHRM1 [PMID 9224827, 9495826, 10069518, 10101037, 10860942, 24365495 and 1 more]; CHRM2 [PMID 9224827, 10069518, 10101037, 24365495]; CHRM3 [PMID 9224827, 9495826, 10069518, 10101037, 12435818, 24365495]; CHRM4 [PMID 9224827, 9495826, 10069518, 10101037, 16709648, 24365495]; CHRNA1 [PMID 16931985, 22461452, 24365495]; CHRNA10 [PMID 18602458, 24365495]; CHRNA2 [PMID 9454827, 24365495]; CHRNA3 [PMID 7891159, 9454827, 15885267, 16931985, 24365495, 34628512]; CHRNA4 [PMID 9454827, 11517245, 12604691, 14645658, 15733544, 15885267 and 8 more]; CHRNA7 [PMID 12626641, 24365495]; CHRNA9 [PMID 18602458, 24365495]; CHRNB1 [PMID 16931985, 22461452, 24365495]; CHRNB2 [PMID 7891159, 11517245, 12604691, 14645658, 15733544, 15885267 and 8 more]; CHRNB4 [PMID 7891159, 9454827, 16931985, 24365495, 34628512]; CHRND [PMID 16931985, 22461452, 24365495]; CHRNE [PMID 16931985, 22461452, 24365495]; CHRNG [PMID 22461452, 24365495]; CSF2 [PMID 9606035, 24365495].
SLURP1 controls expression of CHAT.
SLURP1 controls production of acetylcholine [PMID 24365495].
SLURP1 is affected by 2-palmitoylglycerol [PMID 37199045]; Arsenic [PMID 32525701]; aflatoxin B1 [PMID 27153756]; benzo[a]pyrene [PMID 27901495]; methyllycaconitine [PMID 24365495]; nitrosamine [PMID 17280689]; valproic acid [PMID 29154799].